Data on one enzyme class from the literature (BRENDA)
Reaction: 1-deoxy-11-oxopentalenate + NADPH + H+ + O2 = neopentalenolactone D + NADP+ + H2O

Substrates and products:
- 1-deoxy-11-oxopentalenate + NADPH + H+ + O2 -> neopentalenolactone D + NADP+ + H2O; Streptomyces avermitilis, Streptomyces exfoliatus, Streptomyces arenae, Streptomyces arenae TU46, Streptomyces exfoliatus UC5319, Streptomyces arenae TUE469 [Jiang 2009, Seo 2011]

Cofactors:
- FAD; Streptomyces avermitilis, Streptomyces exfoliatus, Streptomyces arenae [Jiang 2009, Seo 2011]
- NADPH; Streptomyces avermitilis [Jiang 2009]

Subunits:
- x * 64000, SDS-PAGE; Streptomyces avermitilis [Jiang 2009]
- x * 65826, predicted from amino acid sequence; Streptomyces avermitilis [Jiang 2009]

Molecular weight:
- 64000 Da (x * 64000, SDS-PAGE); Streptomyces avermitilis [Jiang 2009]
- 65826 Da (x * 65826, predicted from amino acid sequence); Streptomyces avermitilis [Jiang 2009]

Cloning:
- expressed in Escherichia coli BL21(DE3) cells; Streptomyces avermitilis [Jiang 2009]

Purification:
- ammonium sulfate precipitation, butyl-Sepharose column chromatography, gel filtration; Streptomyces avermitilis [Jiang 2009]

Enzyme: EC 1.14.13.171: neopentalenolactone D synthase.
Class: Oxidoreductases > Acting on paired donors, with incorporation or reduction of molecular oxygen > With NADH or NADPH as one donor, and incorporation of one atom of oxygen into the other donor
Synonyms: penE, pntE, ptlE
MetaCyc pathways: neopentalenoketolactone and pentalenate biosynthesis
Protein:
- Streptomyces avermitilis, Streptomyces arenae, Streptomyces arenae TUE469, Streptomyces exfoliatus, Streptomyces exfoliatus UC5319 [Jiang 2009, Seo 2011]
Names used:
- penE; Streptomyces exfoliatus [Seo 2011]
- pntE; Streptomyces arenae [Seo 2011]
- ptlE; Streptomyces avermitilis [Jiang 2009, Seo 2011]

References:
[Jiang 2009] Jiang, J.; Tetzlaff, C.N.; Takamatsu, S.; Iwatsuki, M.; Komatsu, M.; Ikeda, H.; Cane, D.E. Genome mining in Streptomyces avermitilis: A biochemical Baeyer-Villiger reaction and discovery of a new branch of the pentalenolactone family tree (2009), Biochemistry, 48, 6431-6440.
[Seo 2011] Seo, M.J.; Zhu, D.; Endo, S.; Ikeda, H.; Cane, D.E. Genome mining in Streptomyces. Elucidation of the role of Baeyer-Villiger monooxygenases and non-heme iron-dependent dehydrogenase/oxygenases in the final steps of the biosynthesis of pentalenolactone and neopentalenolactone (2011), Biochemistry, 50, 1739-1754.